Endoplasmic reticulum;Mitochondria
Organism: Homo sapiens
Source: HPA subcellular, main location

Members (3):
CYP2E1, PEMT, SLC27A3